beta N-acetyl-glucosaminidase (Beta-hexosaminidase, nagZ, UniProt P75949)

Organism: Escherichia coli K-12
EC: 3.2.1.52

Reactions catalysed:
Water + Chitobiose => 2 N-Acetyl-D-glucosamine

Function:
Involved in beta-N-acetylhexosaminidase activity. Cleaves GlcNAc linked beta-1,4 to MurNAc tripeptides.